Organism: Pseudomonas paraeruginosa PA7
EC: 6.3.2.8
Copies in the complex: 2

Function:
Cell wall formation.

Reactions catalysed:
UDP-N-acetyl-α-D-muramate + L-Alanine + Adenosine triphosphate => Adenosine diphosphate + Phosphate + Hydrogen Ion + UDP-N-acetylmuramoyl-L-alanine
UDP-N-acetyl-α-D-muramate + Adenosine triphosphate + L-Alanine => UDP-N-Acetylmuramyl-L-Ala + Adenosine diphosphate + Phosphate + Hydrogen Ion

Enzyme or complex: UDP-N-acetylmuramate-alanine ligase (UDP-N-acetylmuramate--L-alanine ligase, murC, UniProt A6VB84)